Possible molecular mechanisms of Fusobacterium nucleatum in tumor progression [This figure was created using MedPeer (www
Oral microbiota: the overlooked catalyst in cancer initiation and progression. Xinlin Wang, et al. Front Cell Dev Biol. 2024;12(NA). PMC11769975, F3

Possible molecular mechanisms of Fusobacterium nucleatum in tumor progression [This figure was created using MedPeer (www.medpeer.cn)]. (A) Esophageal dysbiosis promotes esophageal squamous cell carcinoma (ESCC) progression: NOD-RIPK 2 is activated when esophageal cells are infected by Fusobacterium nucleatum. Once NOD-RIPK 2 is activated, NF-κB is triggered, resulting in DNA damage and gene mutation. Furthermore, via activating NLRP3, Fusobacterium nucleatum generates MDSC. This environment may encourage tumor proliferation, metastasis, and chemical resistance, all of which can result in a poor prognosis. (B) Fusobacterium nucleatum accelerates breast cancer progression: Fusobacterium nucleatum promotes the colonization of breast cancer patients by identifying overexpressed GalNAc from Fap 2. In human breast cancer tissue, the entry of nucleated Fusobacterium cells into the underlying tissue was facilitated by the overexpression of MMP-9 and other matrix metalloproteinases. FadA adhesins also trigger the Wnt/β-catenin signaling pathway, which speeds up the development of breast cancer. Furthermore, F. nucleatum stimulates TLR4/MyD88 to enhance NF-κβ activation, which advances CRC. Breast cancer cell invasion and metastasis are facilitated by TLR 4/MyD 88 signaling. Furthermore, BIRC3 prevents apoptosis by blocking the caspase cascade, which causes tumors to develop and spread

Candidate Homo sapiens genes, from OCR of the figure and alias matching: RIPK2, NLRP3, CTNNB1, BIRC3, TLR4
